EC 3.1.3.16: protein-serine/threonine phosphatase (BRENDA) (part 2 of 30)
Reaction: [a protein]-serine/threonine phosphate + H2O = [a protein]-serine/threonine + phosphate

Protein (continued):
- further papers [Harvey 2004, Anderson 2004, Mihindukulasuriya 2004, Zhou 2004, Gibbons 2005, Vijayan 2005, Van Kanegan 2005, Thelin 2005, Adams 2005, Takahashi 2006, Arnold 2006, Crossthwaite 2006, Pullen 2004, Chung 2007, El-Armouche 2006, Escargueil 2007, Karlsson 2006, Codreanu 2006, Yamaguchi 2006, Hrabchak 2007, Belakavadi 2007, Xie 2006, Kochinyan 2007, Baek 2007, Miglietta 2006]
- further papers [Bos 2006, Terry 2006, Toole 2007, Meiselbach 2006, Avci 2007, Suhre 2006, Jideama 2006, Kajino 2006, Kitatani 2007, Jang 2007, Hurley 2007, Ricotta 2008, Tao 2006, Anderson 2006, Choi 2008, Madrid 2007, Liu 2006, Prickett 2007, Shouse 2008, Shmueli 2006, Chen 2007, Cho 2007, Foley 2007, Buts 2006, Blakeslee 2008]
- further papers [Hombauer 2007, Eichhorn 2007, Kuroda 2007, Dimitropoulou 2007, Shah 2006, Stefansson 2008, Golden 2008a, Mourtada-Maarabouni 2008, Eichhorn 2009, Wang 2008a, Deng 2009a, Lu 2008, Yi 2008, Brandt 2008, Vazquez-Martin 2008, Chen 2008a, Adhvaryu 2008, Sahin 2008, Xie 2009, McWhirter 2008, Kim 2008, Gushiken 2008, Kang 2009, Toyo-oka 2008, Pal 2008]
- further papers [Vereshchagina 2008, Yoo 2008, Wang 2008b, Wilkerson 2008, Zhao 2008, Qadota 2008, Xu 2008, Van Kanegan 2009, Li 2009, Jones 2008, Genoud 2008, Traweger 2008, Martin 2008, Wang 2008c, Ryan 2009, Takeda 2009, Volpe 2009, Fortwendel 2009, Matta 2008, Nicolaou 2009a, Thaci 2010, Chen 2008b, Juhasz 2009, Tanuma 2008, Eto 2009]
- further papers [Kilili 2010, Erdmann 2010, Smit 2008, Nicolaou 2009b, Tumlin 2009, Nagane 2010, Baczkowska 2009, Martinez-Martinez 2009, Kennelly 1993, Oxenrider 1993, Shi 2012, Shim 2014, De Wever 2014, Du 2013, Sents 2013, Amsailale 2014, Haeseleer 2013, Taira 2013, Ilinykh 2014, Okamura 2013, Sacco 2014, Kasa 2013, Gallet 2014, Chen 2014, Park 2012]
- further papers [Uhrig 2013, LeMaire 2017, Janczarek 2018, Sharma 2016, Calvayrac 2018, Shamma 2022]
- C57Bl6 mice; Mus musculus, Mus musculus C57BL6 [Kray 2005]
- Down syndrome model Ts65Dn mice; Mus musculus [Baek 2009]
- Sprague-Dawley rat; Rattus norvegicus [Bahl 2001]
- Sprague-Dawley rats; Rattus norvegicus [Hayashi 2009]
- TM-1; Methanosarcina thermophila, Methanosarcina thermophila TM-1 [Solow 1997]
- cultivar Ile de France; Tulipa gesneriana [Azad 2006]
- cultivar VFNT Cherry; Solanum lycopersicum [Baldwin 2008]
- cv. Xushu 18; Ipomoea batatas [Xu 2017]
- ecotype Col-0; Arabidopsis thaliana [Phee 2008]
- ecotype Columbia; Arabidopsis thaliana [Moes 2008]
- female and male Wistar rats; regucalcin-expressing transgenic Sprague-Dawley rats and wild-type male Wistar rats; Rattus norvegicus [Ichikawa 2004]
- gene PA3346; Pseudomonas aeruginosa [Hsu 2008]
- individuals with Down syndrome; Homo sapiens [Baek 2009]
- isozyme PP2Cdelta; Homo sapiens [Yamaguchi 2005]

References:
[Solow 1997] Solow, B.; Young, J.C.; Kennelly, P.J. Gene cloning and expression and characterization of a toxin-sensitive protein phosphatase from the methanogenic archaeon Methanosarcina thermophila TM-1 (1997), J. Bacteriol., 179, 5072-5075.
[Bahl 2001] Bahl, R.; Bradley, K.C.; Thompson, K.J.; Swain, R.A.; Rossie, S.; Meisel, R.L. Localization of protein Ser/Thr phosphatase 5 in rat brain (2001), Brain Res. Mol. Brain Res., 90, 101-109.
[Yamaguchi 2005] Yamaguchi, H.; Minopoli, G.; Demidov, O.N.; Chatterjee, D.K.; Anderson, C.W.; Durell, S.R.; Appella, E. Substrate specificity of the human protein phosphatase 2Cdelta, Wip1 (2005), Biochemistry, 44, 5285-5294.
[Ichikawa 2004] Ichikawa, E.; Tsurusaki, Y.; Yamaguchi, M. Suppressive effect of regucalcin on protein phosphatase activity in the heart cytosol of normal and regucalcin transgenic rats (2004), Int. J. Mol. Med., 13, 289-293.
[Harvey 2004] Harvey, B.P.; Banga, S.S.; Ozer, H.L. Regulation of the multifunctional Ca2+/calmodulin-dependent protein kinase II by the PP2C phosphatase PPM1F in fibroblasts (2004), J. Biol. Chem., 279, 24889-24898.
[Anderson 2004] Anderson, K.A.; Noeldner, P.K.; Reece, K.; Wadzinski, B.E.; Means, A.R. Regulation and function of the calcium/calmodulin-dependent protein kinase IV/protein serine/threonine phosphatase 2A signaling complex (2004), J. Biol. Chem., 279, 31708-31716.
[Mihindukulasuriya 2004] Mihindukulasuriya, K.A.; Zhou, G.; Qin, J.; Tan, T.H. Protein phosphatase 4 interacts with and down-regulates insulin receptor substrate 4 following tumor necrosis factor-alpha stimulation (2004), J. Biol. Chem., 279, 46588-46594.
[Zhou 2004] Zhou, G.; Golden, T.; Aragon, I.V.; Honkanen, R.E. Ser/Thr protein phosphatase 5 inactivates hypoxia-induced activation of an apoptosis signal-regulating kinase 1/MKK-4/JNK signaling cascade (2004), J. Biol. Chem., 279, 46595-46605.
[Gibbons 2005] Gibbons, J.A.; Weiser, D.C.; Shenolikar, S. Importance of a surface hydrophobic pocket on protein phosphatase-1 catalytic subunit in recognizing cellular regulators (2005), J. Biol. Chem., 280, 15903-15911.
[Vijayan 2005] Vijayan, K.V.; Liu, Y.; Sun, W.; Ito, M.; Bray, P.F. The Pro33 isoform of integrin beta3 enhances outside-in signaling in human platelets by regulating the activation of serine/threonine phosphatases (2005), J. Biol. Chem., 280, 21756-21762.
[Kray 2005] Kray, A.E.; Carter, R.S.; Pennington, K.N.; Gomez, R.J.; Sanders, L.E.; Llanes, J.M.; Khan, W.N.; Ballard, D.W.; Wadzinski, B.E. Positive regulation of IkappaB kinase signaling by protein serine/threonine phosphatase 2A (2005), J. Biol. Chem., 280, 35974-35982.
[Van Kanegan 2005] Van Kanegan, M.J.; Adams, D.G.; Wadzinski, B.E.; Strack, S. Distinct protein phosphatase 2A heterotrimers modulate growth factor signaling to extracellular signal-regulated kinases and Akt (2005), J. Biol. Chem., 280, 36029-36036.
[Thelin 2005] Thelin, W.R.; Kesimer, M.; Tarran, R.; Kreda, S.M.; Grubb, B.R.; Sheehan, J.K.; Stutts, M.J.; Milgram, S.L. The cystic fibrosis transmembrane conductance regulator is regulated by a direct interaction with the protein phosphatase 2A (2005), J. Biol. Chem., 280, 41512-41520.
[Adams 2005] Adams, D.G.; Coffee, R.L., Jr.; Zhang, H.; Pelech, S.; Strack, S.; Wadzinski, B.E. Positive regulation of Raf1-MEK1/2-ERK1/2 signaling by protein serine/threonine phosphatase 2A holoenzymes (2005), J. Biol. Chem., 280, 42644-42654.
[Takahashi 2006] Takahashi, K.; Nakajima, E.; Suzuki, K. Involvement of protein phosphatase 2A in the maintenance of E-cadherin-mediated cell-cell adhesion through recruitment of IQGAP1 (2006), J. Cell. Physiol., 206, 814-820.
[Arnold 2006] Arnold, H.K.; Sears, R.C. Protein phosphatase 2A regulatory subunit B56alpha associates with c-myc and negatively regulates c-myc accumulation (2006), Mol. Cell. Biol., 26, 2832-2844.
[Crossthwaite 2006] Crossthwaite, A.J.; Ciruela, A.; Rayner, T.F.; Cooper, D.M. A direct interaction between the N terminus of adenylyl cyclase AC8 and the catalytic subunit of protein phosphatase 2A (2006), Mol. Pharmacol., 69, 608-617.
[Pullen 2004] Pullen, K.E.; Ng, H.L.; Sung, P.Y.; Good, M.C.; Smith, S.M.; Alber, T. An alternate conformation and a third metal in PstP/Ppp, the M. tuberculosis PP2C-Family Ser/Thr protein phosphatase (2004), Structure, 12, 1947-1954.
[Chung 2007] Chung, H.Y.; Cha, B.; Kim, H. Inhibition of serine-threonine protein phosphatases in monocyte chemoattractant protein-1 expression in Helicobacter pylori-stimulated gastric epithelial cells (2007), Ann. N. Y. Acad. Sci., 1095, 220-227.
[El-Armouche 2006] El-Armouche, A.; Bednorz, A.; Pamminger, T.; Ditz, D.; Didie, M.; Dobrev, D.; Eschenhagen, T. Role of calcineurin and protein phosphatase-2A in the regulation of phosphatase inhibitor-1 in cardiac myocytes (2006), Biochem. Biophys. Res. Commun., 346, 700-706.
[Escargueil 2007] Escargueil, A.E.; Larsen, A.K. Mitosis-specific MPM-2 phosphorylation of DNA topoisomerase IIalpha is regulated directly by protein phosphatase 2A (2007), Biochem. J., 403, 235-242.
[Karlsson 2006] Karlsson, M.; Mandl, M.; Keyse, S.M. Spatio-temporal regulation of mitogen-activated protein kinase (MAPK) signalling by protein phosphatases (2006), Biochem. Soc. Trans., 34, 842-845.
[Codreanu 2006] Codreanu, S.G.; Adams, D.G.; Dawson, E.S.; Wadzinski, B.E.; Liebler, D.C. Inhibition of protein phosphatase 2A activity by selective electrophile alkylation damage (2006), Biochemistry, 45, 10020-10029.
[Yamaguchi 2006] Yamaguchi, H.; Durell, S.R.; Feng, H.; Bai, Y.; Anderson, C.W.; Appella, E. Development of a substrate-based cyclic phosphopeptide inhibitor of protein phosphatase 2Cdelta, Wip1 (2006), Biochemistry, 45, 13193-13202.
[Hrabchak 2007] Hrabchak, C.; Henderson, H.; Varmuza, S. A testis specific isoform of endophilin B1, endophilin B1t, interacts specifically with protein phosphatase-1c gamma2 in mouse testis and is abnormally expressed in PP1c gamma null mice (2007), Biochemistry, 46, 4635-4644.
[Belakavadi 2007] Belakavadi, M.; Prabhakar, B.T.; Salimath, B.P. Purification and characterization of butyrate-induced protein phosphatase involved in apoptosis of Ehrlich ascites tumor cells (2007), Biochim. Biophys. Acta, 1770, 39-47.
[Xie 2006] Xie, X.J.; Xue, C.Z.; Huang, W.; Yu, D.Y.; Wei, Q. The beta12-beta13 loop is a key regulatory element for the activity and properties of the catalytic domain of protein phosphatase 1 and 2B (2006), Biol. Chem., 387, 1461-1467.
[Kochinyan 2007] Kochinyan, S.; Sun, L.; Ghosh, I.; Barshevsky, T.; Xu, J.; Xu, M.Q. Use of intein-mediated phosphoprotein arrays to study substrate specificity of protein phosphatases (2007), Biotechniques, 42, 63-69.
[Baek 2007] Baek, S.; Seeling, J.M. Identification of a novel conserved mixed-isoform B56 regulatory subunit and spatiotemporal regulation of protein phosphatase 2A during Xenopus laevis development (2007), BMC Dev. Biol., 7, 139.
[Miglietta 2006] Miglietta, A.; Bozzo, F.; Gabriel, L.; Bocca, C.; Canuto, R.A. Extracellular signal-regulated kinase 1/2 and protein phosphatase 2A are involved in the antiproliferative activity of conjugated linoleic acid in MCF-7 cells (2006), Br. J. Nutr., 96, 22-27.
[Bos 2006] Bos, C.L.; Diks, S.H.; Hardwick, J.C.; Walburg, K.V.; Peppelenbosch, M.P.; Richel, D.J. Protein phosphatase 2A is required for mesalazine-dependent inhibition of Wnt/beta-catenin pathway activity (2006), Carcinogenesis, 27, 2371-2382.
[Terry 2006] Terry, M.; Walker, D.D.; Ferrari, M.B. Protein phosphatase activity is necessary for myofibrillogenesis (2006), Cell Biochem. Biophys., 45, 265-278.
[Toole 2007] Toole, B.J.; Cohen, P.T. The skeletal muscle-specific glycogen-targeted protein phosphatase 1 plays a major role in the regulation of glycogen metabolism by adrenaline in vivo (2007), Cell. Signal., 19, 1044-1055.
[Meiselbach 2006] Meiselbach, H.; Sticht, H.; Enz, R. Structural analysis of the protein phosphatase 1 docking motif: molecular description of binding specificities identifies interacting proteins (2006), Chem. Biol., 13, 49-59.
[Avci 2007] Avci, C.B.; Sahin, F.; Gunduz, C.; Selvi, N.; Aydin, H.H.; Oktem, G.; Topcuoglu, N.; Saydam, G. Protein phosphatase 2A (PP2A) has a potential role in CAPE-induced apoptosis of CCRF-CEM cells via effecting human telomerase reverse transcriptase activity (2007), Hematology, 12, 519-525.
[Suhre 2006] Suhre, M.H.; Wegele, H.; Wandinger, S.K. Expression, purification and refolding of the phosphatase domain of protein phosphatase 1 (Ppt1) from Saccharomyces cerevisiae (2006), Int. J. Biol. Macromol., 39, 23-28.
[Jideama 2006] Jideama, N.M.; Crawford, B.H.; Hussain, A.K.; Raynor, R.L. Dephosphorylation specificities of protein phosphatase for cardiac troponin I, troponin T, and sites within troponin T (2006), Int. J. Biol. Sci., 2, 1-9.
[Azad 2006] Azad, M.A.; Sawa, Y.; Ishikawa, T.; Shibata, H. Purification and characterization of protein phosphatase 2A from petals of the tulip Tulipa gesnerina (2006), J. Biochem. Mol. Biol., 39, 671-676.
[Kajino 2006] Kajino, T.; Ren, H.; Iemura, S.; Natsume, T.; Stefansson, B.; Brautigan, D.L.; Matsumoto, K.; Ninomiya-Tsuji, J. Protein phosphatase 6 down-regulates TAK1 kinase activation in the IL-1 signaling pathway (2006), J. Biol. Chem., 281, 39891-39896.
[Kitatani 2007] Kitatani, K.; Idkowiak-Baldys, J.; Hannun, Y.A. Mechanism of inhibition of sequestration of protein kinase C alpha/betaII by ceramide. Roles of ceramide-activated protein phosphatases and phosphorylation/dephosphorylation of protein kinase C alpha/betaII on threonine 638/641 (2007), J. Biol. Chem., 282, 20647-20656.
[Jang 2007] Jang, Y.J.; Ji, J.H.; Choi, Y.C.; Ryu, C.J.; Ko, S.Y. Regulation of Polo-like kinase 1 by DNA damage in mitosis. Inhibition of mitotic PLK-1 by protein phosphatase 2A (2007), J. Biol. Chem., 282, 2473-2482.
[Hurley 2007] Hurley, T.D.; Yang, J.; Zhang, L.; Goodwin, K.D.; Zou, Q.; Cortese, M.; Dunker, A.K.; DePaoli-Roach, A.A. Structural basis for regulation of protein phosphatase 1 by inhibitor-2 (2007), J. Biol. Chem., 282, 28874-28883.
[Ricotta 2008] Ricotta, D.; Hansen, J.; Preiss, C.; Teichert, D.; Hoening, S. Characterization of a protein phosphatase 2A holoenzyme (PP2A) that dephosphorylates the clathrin adaptors AP-1 and AP-2 (2008), J. Biol. Chem., 283, 5510-551.
[Tao 2006] Tao, G.Z.; Toivola, D.M.; Zhou, Q.; Strnad, P.; Xu, B.; Michie, S.A.; Omary, M.B. Protein phosphatase-2A associates with and dephosphorylates keratin 8 after hyposmotic stress in a site- and cell-specific manner (2006), J. Cell Sci., 119, 1425-1432.
[Anderson 2006] Anderson, S.; Jones, C.; Saha, L.; Chaudhuri, M. Functional characterization of the serine/threonine protein phosphatase 5 from Trypanosoma brucei (2006), J. Parasitol., 92, 1152-1161.
[Choi 2008] Choi, Y.E.; Shim, W.B. Functional characterization of Fusarium verticillioides CPP1, a gene encoding a putative protein phosphatase 2A catalytic subunit (2008), Microbiology, 154, 326-336.
[Madrid 2007] Madrid, M.; Nunez, A.; Soto, T.; Vicente-Soler, J.; Gacto, M.; Cansado, J. Stress-activated protein kinase-mediated down-regulation of the cell integrity pathway mitogen-activated protein kinase Pmk1p by protein phosphatases (2007), Mol. Biol. Cell, 18, 4405-4419.
[Liu 2006] Liu, C.W.; Wang, R.H.; Berndt, N. Protein phosphatase 1alpha activity prevents oncogenic transformation (2006), Mol. Carcinog., 45, 648-656.
[Prickett 2007] Prickett, T.D.; Brautigan, D.L. Cytokine activation of p38 mitogen-activated protein kinase and apoptosis is opposed by alpha-4 targeting of protein phosphatase 2A for site-specific dephosphorylation of MEK3 (2007), Mol. Cell. Biol., 27, 4217-4227.
[Shouse 2008] Shouse, G.P.; Cai, X.; Liu, X. Serine 15 phosphorylation of p53 directs its interaction with B56gamma and the tumor suppressor activity of B56gamma-specific protein phosphatase 2A (2008), Mol. Cell. Biol., 28, 448-456.
[Shmueli 2006] Shmueli, A.; Gdalyahu, A.; Sapoznik, S.; Sapir, T.; Tsukada, M.; Reiner, O. Site-specific dephosphorylation of doublecortin (DCX) by protein phosphatase 1 (PP1) (2006), Mol. Cell. Neurosci., 32, 15-26.
[Chen 2007] Chen, Y.; Xu, Y.; Bao, Q.; Xing, Y.; Li, Z.; Lin, Z.; Stock, J.B.; Jeffrey, P.D.; Shi, Y. Structural and biochemical insights into the regulation of protein phosphatase 2A by small t antigen of SV40 (2007), Nat. Struct. Mol. Biol., 14, 527-534.
[Cho 2007] Cho, U.S.; Xu, W. Crystal structure of a protein phosphatase 2A heterotrimeric holoenzyme (2007), Nature, 445, 53-57.
[Foley 2007] Foley, T.D.; Petro, L.A.; Stredny, C.M.; Coppa, T.M. Oxidative inhibition of protein phosphatase 2A activity: role of catalytic subunit disulfides (2007), Neurochem. Res., 32, 1957-1964.
[Buts 2006] Buts, J.P.; Dekeyser, N.; Stilmant, C.; Delem, E.; Smets, F.; Sokal, E. Saccharomyces boulardii produces in rat small intestine a novel protein phosphatase that inhibits Escherichia coli endotoxin by dephosphorylation (2006), Pediatr. Res., 60, 24-29.
[Blakeslee 2008] Blakeslee, J.J.; Zhou, H.W.; Heath, J.T.; Skottke, K.R.; Barrios, J.A.; Liu, S.Y.; Delong, A. Specificity of RCN1-mediated protein phosphatase 2A regulation in meristem organization and stress response in roots (2008), Plant Physiol., 146, 539-553.
[Hombauer 2007] Hombauer, H.; Weismann, D.; Mudrak, I.; Stanzel, C.; Fellner, T.; Lackner, D.H.; Ogris, E. Generation of active protein phosphatase 2A is coupled to holoenzyme assembly (2007), PLoS Biol., 5, e155.
[Eichhorn 2007] Eichhorn, P.J.; Creyghton, M.P.; Wilhelmsen, K.; van Dam, H.; Bernards, R. A RNA interference screen identifies the protein phosphatase 2A subunit PR55gamma as a stress-sensitive inhibitor of c-SRC (2007), PLoS Genet., 3, e218.
[Kuroda 2007] Kuroda, F.; Moss, J.; Vaughan, M. Regulation of brefeldin A-inhibited guanine nucleotide-exchange protein 1 (BIG1) and BIG2 activity via PKA and protein phosphatase 1gamma (2007), Proc. Natl. Acad. Sci. USA, 104, 3201-3206.
[Dimitropoulou 2007] Dimitropoulou, C.; West, L.; Field, M.B.; White, R.E.; Reddy, L.M.; Falck, J.R.; Imig, J.D. Protein phosphatase 2A and Ca2+-activated K+ channels contribute to 11,12-epoxyeicosatrienoic acid analog mediated mesenteric arterial relaxation (2007), Prostaglandins Other Lipid Mediat., 83, 50-61.
[Shah 2006] Shah, B.H.; Catt, K.J. Protein phosphatase 5 as a negative key regulator of Raf-1 activation (2006), Trends Endocrinol. Metab., 17, 382-384.
[Phee 2008] Phee, B.K.; Kim, J.I.; Shin, D.H.; Yoo, J.; Park, K.J.; Han, Y.J.; Kwon, Y.K.; Cho, M.H.; Jeon, J.S.; Bhoo, S.H.; Hahn, T.R. A novel protein phosphatase indirectly regulates phytochrome-interacting factor 3 via phytochrome (2008), Biochem. J., 415, 247-255.
[Stefansson 2008] Stefansson, B.; Ohama, T.; Daugherty, A.E.; Brautigan, D.L. Protein phosphatase 6 regulatory subunits composed of ankyrin repeat domains (2008), Biochemistry, 47, 1442-1451.
[Golden 2008a] Golden, T.; Aragon, I.V.; Rutland, B.; Tucker, J.A.; Shevde, L.A.; Samant, R.S.; Zhou, G.; Amable, L.; Skarra, D.; Honkanen, R.E. Elevated levels of Ser/Thr protein phosphatase 5 (PP5) in human breast cancer (2008), Biochim. Biophys. Acta, 1782, 259-270.
[Mourtada-Maarabouni 2008] Mourtada-Maarabouni, M.; Williams, G.T. Protein phosphatase 4 regulates apoptosis, proliferation and mutation rate of human cells (2008), Biochim. Biophys. Acta, 1783, 1490-1502.
[Eichhorn 2009] Eichhorn, P.J.; Creyghton, M.P.; Bernards, R. Protein phosphatase 2A regulatory subunits and cancer (2009), Biochim. Biophys. Acta, 1795, 1-15.
[Wang 2008a] Wang, K.; Song, Y.; Chen, D.B.; Zheng, J. Protein phosphatase 3 differentially modulates vascular endothelial growth factor- and fibroblast growth factor 2-stimulated cell proliferation and signaling in ovine fetoplacental artery endothelial cells (2008), Biol. Reprod., 79, 704-710.
[Deng 2009a] Deng, X.; Gao, F.; May, W.S. Protein phosphatase 2A inactivates Bcl2s antiapoptotic function by dephosphorylation and up-regulation of Bcl2-p53 binding (2009), Blood, 113, 422-428.
[Lu 2008] Lu, G.; Wang, Y. Functional diversity of mammalian type 2C protein phosphatase isoforms: new tales from an old family (2008), Clin. Exp. Pharmacol. Physiol., 35, 107-112.
[Yi 2008] Yi, K.D.; Simpkins, J.W. Protein phosphatase 1, protein phosphatase 2A, and calcineurin play a role in estrogen-mediated neuroprotection (2008), Endocrinology, 149, 5235-5243.
[Brandt 2008] Brandt, N.; Franke, K.; Johannes, S.; Buck, F.; Harder, S.; Hassel, B.; Nitsch, R.; Schumacher, S. B56beta, a regulatory subunit of protein phosphatase 2A, interacts with CALEB/NGC and inhibits CALEB/NGC-mediated dendritic branching (2008), FASEB J., 22, 2521-2533.
[Vazquez-Martin 2008] Vazquez-Martin, C.; Rouse, J.; Cohen, P.T. Characterization of the role of a trimeric protein phosphatase complex in recovery from cisplatin-induced versus noncrosslinking DNA damage (2008), FEBS J., 275, 4211-4221.
[Chen 2008a] Chen, L.; Dong, W.; Zou, T.; Ouyang, L.; He, G.; Liu, Y.; Qi, Y. Protein phosphatase 4 negatively regulates LPS cascade by inhibiting ubiquitination of TRAF6 (2008), FEBS Lett., 582, 2843-2849.
[Adhvaryu 2008] Adhvaryu, K.K.; Selker, E.U. Protein phosphatase PP1 is required for normal DNA methylation in Neurospora (2008), Genes Dev., 22, 3391-3396.
[Sahin 2008] Sahin, F.; Celik, H.A.; Aydin, H.H.; Oktem, G.; Omay, S.B.; Saydam, G. The interaction between taxoids and serine/threonine protein phosphatase activities during taxan-induced apoptosis of HL 60 leukemic cells (2008), Hematology, 13, 215-223.
[Xie 2009] Xie, X.J.; Huang, W.; Xue, C.Z.; Wei, Q. The nonconserved N-terminus of protein phosphatase 2B confers its properties to protein phosphatase 1 (2009), IUBMB Life, 61, 178-183.
[McWhirter 2008] McWhirter, C.; Lund, E.A.; Tanifum, E.A.; Feng, G.; Sheikh, Q.I.; Hengge, A.C.; Williams, N.H. Mechanistic study of protein phosphatase-1 (PP1), a catalytically promiscuous enzyme (2008), J. Am. Chem. Soc., 130, 13673-13682.
[Kim 2008] Kim, S.I.; Kwak, J.H.; Wang, L.; Choi, M.E. Protein phosphatase 2A is a negative regulator of transforming growth factor-beta1-induced TAK1 activation in mesangial cells (2008), J. Biol. Chem., 283, 10753-10763.
[Gushiken 2008] Gushiken, F.C.; Patel, V.; Liu, Y.; Pradhan, S.; Bergeron, A.L.; Peng, Y.; Vijayan, K.V. Protein phosphatase 2A negatively regulates integrin alpha(IIb)beta(3) signaling (2008), J. Biol. Chem., 283, 12862-12869.
[Hsu 2008] Hsu, J.L.; Chen, H.C.; Peng, H.L.; Chang, H.Y. Characterization of the histidine-containing phosphotransfer protein B-mediated multistep phosphorelay system in Pseudomonas aeruginosa PAO1 (2008), J. Biol. Chem., 283, 9933-9944.
[Kang 2009] Kang, Y.; Lee, J.H.; Hoan, N.N.; Sohn, H.M.; Chang, I.Y.; You, H.J. Protein phosphatase 5 regulates the function of 53BP1 after NCS-induced DNA damage (2009), J. Biol. Chem., 284, 9845-9853.
[Toyo-oka 2008] Toyo-oka, K.; Mori, D.; Yano, Y.; Shiota, M.; Iwao, H.; Goto, H.; Inagaki, M.; Hiraiwa, N.; Muramatsu, M.; Wynshaw-Boris, A.; Yoshiki, A.; Hirotsune, S. Protein phosphatase 4 catalytic subunit regulates Cdk1 activity and microtubule organization via NDEL1 dephosphorylation (2008), J. Cell Biol., 180, 1133-1147.
[Pal 2008] Pal, G.; Paraz, M.T.; Kellogg, D.R. Regulation of Mih1/Cdc25 by protein phosphatase 2A and casein kinase 1 (2008), J. Cell Biol., 180, 931-945.
[Vereshchagina 2008] Vereshchagina, N.; Ramel, M.C.; Bitoun, E.; Wilson, C. The protein phosphatase PP2A-B subunit Widerborst is a negative regulator of cytoplasmic activated Akt and lipid metabolism in Drosophila (2008), J. Cell Sci., 121, 3383-3392.
[Yoo 2008] Yoo, S.J.; Jimenez, R.H.; Sanders, J.A.; Boylan, J.M.; Brautigan, D.L.; Gruppuso, P.A. The alpha4-containing form of protein phosphatase 2A in liver and hepatic cells (2008), J. Cell. Biochem., 105, 290-300.
[Wang 2008b] Wang, N.; Leung, H.T.; Pak, W.L.; Carl, Y.T.; Wadzinski, B.E.; Shieh, B.H. Role of protein phosphatase 2A in regulating the visual signaling in Drosophila (2008), J. Neurosci., 28, 1444-1451.
[Wilkerson 2008] Wilkerson, J.E.; Satriotomo, I.; Baker-Herman, T.L.; Watters, J.J.; Mitchell, G.S. Okadaic acid-sensitive protein phosphatases constrain phrenic long-term facilitation after sustained hypoxia (2008), J. Neurosci., 28, 2949-2958.
[Zhao 2008] Zhao, J.; Wu, H.W.; Chen, Y.J.; Tian, H.P.; Li, L.X.; Han, X.; Guo, J. Protein phosphatase 2A-negative regulation of the protective signaling pathway of Ca2+/CaM-dependent ERK activation in cerebral ischemia (2008), J. Neurosci. Res., 86, 2733-2745.
[Qadota 2008] Qadota, H.; McGaha, L.A.; Mercer, K.B.; Stark, T.J.; Ferrara, T.M.; Benian, G.M. A novel protein phosphatase is a binding partner for the protein kinase domains of UNC-89 (obscurin) in Caenorhabditis elegans (2008), Mol. Biol. Cell, 19, 2424-2432.
[Xu 2008] Xu, Y.; Chen, Y.; Zhang, P.; Jeffrey, P.D.; Shi, Y. Structure of a protein phosphatase 2A holoenzyme: insights into B55-mediated Tau dephosphorylation (2008), Mol. Cell, 31, 873-885.
[Van Kanegan 2009] Van Kanegan, M.J.; Strack, S. The protein phosphatase 2A regulatory subunits B'beta and B'delta mediate sustained TrkA neurotrophin receptor autophosphorylation and neuronal differentiation (2009), Mol. Cell. Biol., 29, 662-674.
[Li 2009] Li, H.; Okamoto, K.; Peart, M.J.; Prives, C. Lysine-independent turnover of cyclin G1 can be stabilized by Balpha subunits of protein phosphatase 2A (2009), Mol. Cell. Biol., 29, 919-928.
[Jones 2008] Jones, C.; Anderson, S.; Singha, U.K.; Chaudhuri, M. Protein phosphatase 5 is required for Hsp90 function during proteotoxic stresses in Trypanosoma brucei (2008), Parasitol. Res., 102, 835-844.
[Moes 2008] Moes, D.; Himmelbach, A.; Korte, A.; Haberer, G.; Grill, E. Nuclear localization of the mutant protein phosphatase abi1 is required for insensitivity towards ABA responses in Arabidopsis (2008), Plant J., 54, 806-819.
[Baldwin 2008] Baldwin, J.C.; Karthikeyan, A.S.; Cao, A.; Raghothama, K.G. Biochemical and molecular analysis of LePS2;1: a phosphate starvation induced protein phosphatase gene from tomato (2008), Planta, 228, 273-280.
[Genoud 2008] Genoud, T.; Santa Cruz, M.T.; Kulisic, T.; Sparla, F.; Fankhauser, C.; Metraux, J.P. The protein phosphatase 7 regulates phytochrome signaling in Arabidopsis (2008), PLoS ONE, 3, e2699.
[Traweger 2008] Traweger, A.; Wiggin, G.; Taylor, L.; Tate, S.A.; Metalnikov, P.; Pawson, T. Protein phosphatase 1 regulates the phosphorylation state of the polarity scaffold Par-3 (2008), Proc. Natl. Acad. Sci. USA, 105, 10402-10407.
[Martin 2008] Martin, M.; Potente, M.; Janssens, V.; Vertommen, D.; Twizere, J.C.; Rider, M.H.; Goris, J.; Dimmeler, S.; Kettmann, R.; Dequiedt, F. Protein phosphatase 2A controls the activity of histone deacetylase 7 during T cell apoptosis and angiogenesis (2008), Proc. Natl. Acad. Sci. USA, 105, 4727-4732.
[Wang 2008c] Wang, B.; Zhang, P.; Wei, Q. Recent progress on the structure of Ser/Thr protein phosphatases (2008), Sci. China C Life Sci., 51, 487-494.
[Ryan 2009] Ryan, K.; Khleborodova, A.; Pan, J.; Ryan, X.P. Small molecule activators of pre-mRNA 3 cleavage (2009), RNA, 15, 483-492.
[Takeda 2009] Takeda, K.; Komuro, Y.; Hayakawa, T.; Oguchi, H.; Ishida, Y.; Murakami, S.; Noguchi, T.; Kinoshita, H.; Sekine, Y.; Iemura, S.; Natsume, T.; Ichijo, H. Mitochondrial phosphoglycerate mutase 5 uses alternate catalytic activity as a protein serine/threonine phosphatase to activate ASK1 (2009), Proc. Natl. Acad. Sci. USA, 106, 12301-12305.
[Volpe 2009] Volpe, G.; Cotroneo, E.; Moscone, D.; Croci, L.; Cozzi, L.; Ciccaglioni, G.; Palleschi, G. A bienzyme electrochemical probe for flow injection analysis of okadaic acid based on protein phosphatase-2A inhibition: an optimization study (2009), Anal. Biochem., 385, 50-56.
[Fortwendel 2009] Fortwendel, J.R.; Juvvadi, P.R.; Pinchai, N.; Perfect, B.Z.; Alspaugh, J.A.; Perfect, J.R.; Steinbach, W.J. Differential effects of inhibiting chitin and 1,3-{beta}-D-glucan synthesis in ras and calcineurin mutants of Aspergillus fumigatus (2009), Antimicrob. Agents Chemother., 53, 476-482.
[Matta 2008] Matta, C.; Fodor, J.; Szijgyarto, Z.; Juhasz, T.; Gergely, P.; Csernoch, L.; Zakany, R. Cytosolic free Ca2+ concentration exhibits a characteristic temporal pattern during in vitro cartilage differentiation: a possible regulatory role of calcineurin in Ca-signalling of chondrogenic cells (2008), Cell Calcium, 44, 310-323.
[Nicolaou 2009a] Nicolaou, P.; Rodriguez, P.; Ren, X.; Zhou, X.; Qian, J.; Sadayappan, S.; Mitton, B.; Pathak, A.; Robbins, J.; Hajjar, R.J.; Jones, K.; Kranias, E.G. Inducible expression of active protein phosphatase-1 inhibitor-1 enhances basal cardiac function and protects against ischemia/reperfusion injury (2009), Circ. Res., 104, 1012-1020.
[Thaci 2010] Thaci, D.; Salgo, R. Malignancy concerns of topical calcineurin inhibitors for atopic dermatitis: facts and controversies (2010), Clin. Dermatol., 28, 52-56.
[Chen 2008b] Chen, G.; Zhou, X.; Nicolaou, P.; Rodriguez, P.; Song, G.; Mitton, B.; Pathak, A.; Zachariah, A.; Fan, G.C.; Dorn, G.W.; Kranias, E.G. A human polymorphism of protein phosphatase-1 inhibitor-1 is associated with attenuated contractile response of cardiomyocytes to beta-adrenergic stimulation (2008), FASEB J., 22, 1790-1796.
[Juhasz 2009] Juhasz, T.; Matta, C.; Veress, G.; Nagy, G.; Szijgyarto, Z.; Molnar, Z.; Fodor, J.; Zakany, R.; Gergely, P. Inhibition of calcineurin by cyclosporine A exerts multiple effects on human melanoma cell lines HT168 and WM35 (2009), Int. J. Oncol., 34, 995-1003.
[Tanuma 2008] Tanuma, N.; Kim, S.E.; Beullens, M.; Tsubaki, Y.; Mitsuhashi, S.; Nomura, M.; Kawamura, T.; Isono, K.; Koseki, H.; Sato, M.; Bollen, M.; Kikuchi, K.; Shima, H. Nuclear inhibitor of protein phosphatase-1 (NIPP1) directs protein phosphatase-1 (PP1) to dephosphorylate the U2 small nuclear ribonucleoprotein particle (snRNP) component, spliceosome-associated protein 155 (Sap155) (2008), J. Biol. Chem., 283, 35805-35814.
[Hayashi 2009] Hayashi, H.; Campenot, R.B.; Vance, D.E.; Vance, J.E. Protection of neurons from apoptosis by apolipoprotein E-containing lipoproteins does not require lipoprotein uptake and involves activation of phospholipase Cgamma1 and inhibition of calcineurin (2009), J. Biol. Chem., 284, 29605-29613.
[Eto 2009] Eto, M. Regulation of cellular protein phosphatase-1 (PP1) by phosphorylation of the CPI-17 family, C-kinase-activated PP1 inhibitors (2009), J. Biol. Chem., 284, 35273-35277.
[Kilili 2010] Kilili, G.K.; Kyriakis, J.M. Mammalian Ste20-like kinase (Mst2) indirectly supports Raf-1/ERK pathway activity via maintenance of protein phosphatase-2A catalytic subunit levels and consequent suppression of inhibitory Raf-1 phosphorylation (2010), J. Biol. Chem., 285, 15076-15087.
[Erdmann 2010] Erdmann, F.; Weiwad, M.; Kilka, S.; Karanik, M.; Paetzel, M.; Baumgrass, R.; Liebscher, J.; Fischer, G. The novel calcineurin inhibitor CN585 has potent immunosuppressive properties in stimulated human T cells (2010), J. Biol. Chem., 285, 1888-1898.
[Smit 2008] Smit, N.P.; Van Rossum, H.H.; Romijn, F.P.; Sellar, K.J.; Breetveld, M.; Gibbs, S.; Van Pelt, J. Calcineurin activity and inhibition in skin and (epi)dermal cell cultures (2008), J. Invest. Dermatol., 128, 1686-1690.
[Nicolaou 2009b] Nicolaou, P.; Hajjar, R.J.; Kranias, E.G. Role of protein phosphatase-1 inhibitor-1 in cardiac physiology and pathophysiology (2009), J. Mol. Cell. Cardiol., 47, 365-371.
[Tumlin 2009] Tumlin, J.A.; Roberts, B.R.; Kokko, K.E.; El Minshawy, O.; Gooch, J.L. T-cell receptor-stimulated calcineurin activity is inhibited in isolated T cells from transplant patients (2009), J. Pharmacol. Exp. Ther., 330, 602-607.
[Nagane 2010] Nagane, Y.; Suzuki, S.; Suzuki, N.; Utsugisawa, K. Factors associated with response to calcineurin inhibitors in myasthenia gravis (2010), Muscle Nerve, 41, 212-218.
[Baek 2009] Baek, K.H.; Zaslavsky, A.; Lynch, R.C.; Britt, C.; Okada, Y.; Siarey, R.J.; Lensch, M.W.; Park, I.H.; Yoon, S.S.; Minami, T.; Korenberg, J.R.; Folkman, J.; Daley, G.Q.; Aird, W.C.; Galdzicki, Z.; Ryeom, S. Downs syndrome suppression of tumour growth and the role of the calcineurin inhibitor DSCR1 (2009), Nature, 459, 1126-1130.
[Baczkowska 2009] Baczkowska, T.; Durlik, M. Calcineurin inhibitor sparing immunosuppressive regimens in kidney allograft recipients (2009), Pol. Arch. Med. Wewn., 119, 318-325.
[Martinez-Martinez 2009] Martinez-Martinez, S.; Genesca, L.; Rodriguez, A.; Raya, A.; Salichs, E.; Were, F.; Lopez-Maderuelo, M.D.; Redondo, J.M.; de la Luna, S. The RCAN carboxyl end mediates calcineurin docking-dependent inhibition via a site that dictates binding to substrates and regulators (2009), Proc. Natl. Acad. Sci. USA, 106, 6117-6122.
[Kennelly 1993] Kennelly, P.J.; Oxenrider, K.A.; Leng, J.; Cantwell, J.S.; Zhao, N. Identification of a serine/threonine-specific protein phosphatase from the archaebacterium Sulfolobus solfataricus (1993), J. Biol. Chem., 268, 6505-6510.
[Oxenrider 1993] Oxenrider, K.A.; Kennelly, P.J. A protein-serine phosphatase from the halophilic archaeon Haloferax volcanii (1993), Biochem. Biophys. Res. Commun., 194, 1330-1335.
[Shi 2012] Shi, J.; Gu, P.; Zhu, Z.; Liu, J.; Chen, Z.; Sun, X.; Chen, W.; Gao, X.; Zhang, Z. Protein phosphatase 2A effectively modulates basal L-type Ca2+ current by dephosphorylating Cav1.2 at serine 1866 in mouse cardiac myocytes (2012), Biochem. Biophys. Res. Commun., 418, 792-798.
[Shim 2014] Shim, E.; Park, S.H. Identification of a novel Ser/Thr protein phosphatase Ppq1 as a negative regulator of mating MAP kinase pathway in Saccharomyces cerevisiae (2014), Biochem. Biophys. Res. Commun., 443, 252-258.
[De Wever 2014] De Wever, V.; Nasa, I.; Chamousset, D.; Lloyd, D.; Nimick, M.; Xu, H.; Trinkle-Mulcahy, L.; Moorhead, G.B. The human mitotic kinesin KIF18A binds protein phosphatase 1 (PP1) through a highly conserved docking motif (2014), Biochem. Biophys. Res. Commun., 453, 432-437.
[Du 2013] Du, Y.; Shi, Y.; Yang, J.; Chen, X.; Xue, M.; Zhou, W.; Peng, Y.L. A serine/threonine-protein phosphatase PP2A catalytic subunit is essential for asexual development and plant infection in Magnaporthe oryzae (2013), Curr. Genet., 59, 33-41.
[Sents 2013] Sents, W.; Ivanova, E.; Lambrecht, C.; Haesen, D.; Janssens, V. The biogenesis of active protein phosphatase 2A holoenzymes: a tightly regulated process creating phosphatase specificity (2013), FEBS J., 280, 644-661.
[Amsailale 2014] Amsailale, R.; Beyaert, M.; Smal, C.; Janssens, V.; Van Den Neste, E.; Bontemps, F. Protein phosphatase 2A regulates deoxycytidine kinase activity via Ser-74 dephosphorylation (2014), FEBS Lett., 588, 727-732.
[Haeseleer 2013] Haeseleer, F.; Sokal, I.; Gregory, F.D.; Lee, A. Protein phosphatase 2A dephosphorylates CaBP4 and regulates CaBP4 function (2013), Invest. Ophthalmol. Vis. Sci., 54, 1214-1226.
[Taira 2013] Taira, J.; Kida, Y.; Kuwano, K.; Higashimoto, Y. Protein phosphatase 2A dephosphorylates phosphoserines in nucleocytoplasmic shuttling and secretion of high mobility group box 1 (2013), J. Biochem., 154, 299-308.
[Ilinykh 2014] Ilinykh, P.A.; Tigabu, B.; Ivanov, A.; Ammosova, T.; Obukhov, Y.; Garron, T.; Kumari, N.; Kovalskyy, D.; Platonov, M.O.; Naumchik, V.S.; Freiberg, A.N.; Nekhai, S.; Bukreyev, A. Role of protein phosphatase 1 in dephosphorylation of Ebola virus VP30 protein and its targeting for the inhibition of viral transcription (2014), J. Biol. Chem., 289, 22723-22738.
[Okamura 2013] Okamura, H.; Yoshida, K.; Yang, D.; Haneji, T. Protein phosphatase 2A Calpha regulates osteoblast differentiation and the expressions of bone sialoprotein and osteocalcin via osterix transcription factor (2013), J. Cell. Physiol., 228, 1031-1037.
[Sacco 2014] Sacco, E.; Cortes, M.; Josseaume, N.; Rice, L.B.; Mainardi, J.L.; Arthur, M. Serine/threonine protein phosphatase-mediated control of the peptidoglycan cross-linking L,D-transpeptidase pathway in Enterococcus faecium (2014), MBio, 5, e01446-14.
[Kasa 2013] Kasa, A.; Czikora, I.; Verin, A.D.; Gergely, P.; Csortos, C. Protein phosphatase 2A activity is required for functional adherent junctions in endothelial cells (2013), Microvasc. Res., 89, 86-94.
[Gallet 2014] Gallet, C.; Demonchy, R.; Koppel, C.; Grellier, P.; Kohl, L. A Protein Phosphatase 1 involved in correct nucleus positioning in trypanosomes (2014), Mol. Biochem. Parasitol., 192, 49-54.
[Chen 2014] Chen, J.; Hu, R.; Zhu, Y.; Shen, G.; Zhang, H. Arabidopsis thaliana phosphotyrosyl phosphatase activator is essential for protein phosphatase 2A holoenzyme assembly and plays important roles in hormone signaling, salt stress response, and plant development (2014), Plant Physiol., 166, 1519-1534.
[Park 2012] Park, J.H.; Kim, W.Y.; Chae, H.B.; Kim, M.G.; Lee, S.Y. Serine/threonine protein phosphatase 5 (PP5) interacts with substrate under heat stress conditions and forms protein complex in Arabidopsis (2012), Plant Signal. Behav., 7, 535-538.
[Uhrig 2013] Uhrig, R.G.; Labandera, A.M.; Moorhead, G.B. Arabidopsis PPP family of serine/threonine protein phosphatases: many targets but few engines (2013), Trends Plant Sci., 18, 505-513.
[LeMaire 2017] LeMaire, S.; Raghuram, V.; Grady, C.R.; Pickering, C.M.; Chou, C.-L.; Umejiego, E.N.; Knepper, M.A. Serine/threonine phosphatases and aquaporin-2 regulation in renal collecting duct (2017), Am. J. Physiol. Renal. Physiol., 312, F84-F95 .
[Janczarek 2018] Janczarek, M.; Vinardell, J.M.; Lipa, P.; Karas, M. Hanks-type Serine/threonine protein kinases and phosphatases in bacteria roles in signaling and adaptation to various environments (2018), Int. J. Mol. Sci., 19, 2872-2901 .
[Sharma 2016] Sharma, A.K.; Arora, D.; Singh, L.K.; Gangwal, A.; Sajid, A.; Molle, V.; Singh, Y.; Nandicoori, V.K. Serine/threonine protein phosphatase PstP of Mycobacterium tuberculosis is necessary for accurate cell division and survival of pathogen (2016), J. Biol. Chem., 291, 24215-24230 .
[Calvayrac 2018] Calvayrac, O.; Pradines, A.; Favre, G. RHOB expression controls the activity of serine/threonine protein phosphatase PP2A to modulate mesenchymal phenotype and invasion in non-small cell lung cancers (2018), Small GTPases, 9, 339-344 .
[Xu 2017] Xu, P.; Yong, B.; Shao, H.; Shen, J.; He, B.; Ma, Q.; Yuan, X.; Wang, Y. Cloning and characterization of a serine/threonine protein phosphatase 2A-encoding gene IbPP2A1 from Ipomoea batatas (L.) lam (2017), Turk. J. Biol., 41, 148-157 .
[Shamma 2022] Shamma, F.; Rego, E.H.; Boutte, C.C. Mycobacterial serine/threonine phosphatase PstP is phosphoregulated and localized to mediate control of cell wall metabolism (2022), Mol. Microbiol., 118, 47-60.